# casbene synthase
EC 4.2.3.8
Class: Lyases > Carbon-oxygen lyases > Acting on phosphates
Systematic name: geranylgeranyl-diphosphate diphosphate-lyase (cyclizing, casbene-forming)
Also called: casbene synthetase; geranylgeranyl-diphosphate diphosphate-lyase (cyclizing)

[Reaction]
- geranylgeranyl diphosphate = casbene + diphosphate

[Reactions in KEGG]
- Geranylgeranyl diphosphate <=> Casbene + Diphosphate (R02064)

[Substrates]
- geranylgeranyl diphosphate

[Products]
- casbene; diphosphate

[Pathways]
- Diterpenoid biosynthesis (map00904)
- Metabolic pathways (map01100)
- Biosynthesis of secondary metabolites (map01110)

[Comment]
- The enzyme from castor bean (Ricinus communis) produces the antifungal diterpene casbene.

[Orthologs]
- casbene synthase (K12929)

[History]
- EC 4.2.3.8 created 1989 as EC 4.6.1.7, transferred 2000 to EC 4.2.3.8, modified 2024

[References]
- Moesta P and West CA. Casbene synthetase: regulation of phytoalexin biosynthesis in Ricinus communis L. seedlings. Purification of casbene synthetase and regulation of its biosynthesis during elicitation. Arch Biochem Biophys 238:325-33 (1985) PMID:3985625
- Mau CJ and West CA. Cloning of casbene synthase cDNA: evidence for conserved structural features among terpenoid cyclases in plants. Proc Natl Acad Sci U S A 91:8497-501 (1994) PMID:8078910
